Organism: Alicyclobacillus acidocaldarius subsp. acidocaldarius (strain ATCC 27009 / DSM 446 / BCRC 14685 / JCM 5260 / KCTC 1825 / NBRC 15652 / NCIMB 11725 / NRRL B-14509 / 104-IA) (Bacillus acidocaldarius)

Sub-pathway: L-valine from pyruvate
Step 2 of 4: Ketol-acid reductoisomerase (NADP(+)), gene ilvC (Aaci_2227), UniProt C8WR67, EC 1.1.1.86
  (2R)-2,3-dihydroxy-3-methylbutanoate + NADP(+) = (2S)-2-acetolactate + NADPH + H(+) [RHEA:22068] PMID:25849365
  (2R,3R)-2,3-dihydroxy-3-methylpentanoate + NADP(+) = (S)-2-ethyl-2-hydroxy-3-oxobutanoate + NADPH + H(+) [RHEA:13493]
  Cofactors: Mg(2+)
  Evidence for the pathway: by sequence model

Pathway: L-valine biosynthesis (amino-acid biosynthesis) in Alicyclobacillus acidocaldarius subsp. acidocaldarius (strain ATCC 27009 / DSM 446 / BCRC 14685 / JCM 5260 / KCTC 1825 / NBRC 15652 / NCIMB 11725 / NRRL B-14509 / 104-IA) (Bacillus acidocaldarius).
